Glycolysis in Equus zebra (Mountain zebra)

Class: Carbohydrate degradation

Sub-pathway: D-glyceraldehyde 3-phosphate and glycerone phosphate from D-glucose
Step 1 of 4: Hexokinase-2, gene HK2, UniProt A2PYL7, EC 2.7.1.1
  a D-hexose + ATP => a D-hexose 6-phosphate + ADP + H(+) [RHEA:22740]
  D-fructose + ATP => D-fructose 6-phosphate + ADP + H(+) [RHEA:16125]
  D-glucose + ATP => D-glucose 6-phosphate + ADP + H(+) [RHEA:17825]
  Regulation: Hexokinase activity is specifically inhibited by 2,6-disubstituted glucosamines.
  Location: Mitochondrion outer membrane; Peripheral membrane protein. Cytoplasm, cytosol
  Evidence for the pathway: by similarity
